Pathway: 1,6-anhydro-N-acetylmuramate degradation
Organism: Brucella abortus biovar 1 (strain 9-941)

Class: Amino-sugar metabolism

Member: Anhydro-N-acetylmuramic acid kinase, gene anmK (BruAb1_0936), UniProt Q57DI4, EC 2.7.1.170
  1,6-anhydro-N-acetyl-beta-muramate + ATP + H2O = N-acetyl-D-muramate 6-phosphate + ADP + H(+) [RHEA:24952]
  Evidence for the pathway: by sequence model
